NFE2: pathway-derived functional interactions
Reactome functional interaction network. Organism: Homo sapiens.

- NFE2 acts on [expression control] CDK4, DVL2, FANK1, GTF2H1, HOXB7, ILF3, KAT5, KDM4C, MAPK1, TAF10, TCF12, THAP7, ZNF292, ZNF358.
- NFE2 is acted on by [expression control, same complex, shared input] MAFF, MAFK.
- NFE2 is acted on by [expression control] BCL3, CCNT2, CEBPB, EP300, FOSL2, FOXA1, FOXA2, GATA1, GATA2, HDAC2, HNF4A, HNF4G, JUN, JUND, RXRA, SMARCA4, TAL1, TCF7L2.
- NFE2 is functionally linked, without direction, to [same complex, shared input] MAFG.